Valproic Acid
Danio rerio, Comparative Toxicogenomics Database, MeSH D014635

Valproic Acid affects the expression of mRNA:
- aacs, abca1a, abcb5, abcb6a, abcb9, abcc12, abcc2, abcc4, abhd4, acacb, acbd3, acbd7, acp6, acsf3, acsl1b, acsl6, acss2, adck2, adck5, adgrd2, adipor2, adpgk, adrb2b, afmid, afp4, agpat4, agpat5, agtrap, ak4, alas1, aldh9a1a.1, aldoca, amdhd2, angptl4, ank1a, ankrd1b, ano9a, aox5, ap3s2, apoa4b.3, arhgap29b, arhgef9a, asb13a.2, ascl1a, asic4b, aspa, atad5a, atf3, atf5b, atg4b, atosa, atp1a3a, atp2a2a, atp2a2b, atp5f1d, atp6v1ab, atp6v1b2a, atp8b2, avpr1ab, b3galnt2, b9d1, bach1b, bach1a, bbox1, bcl6b, bco2a, bicd2b, blf, bloc1s6, bmi1a, brf1a, BTBD2, bzw1b, c1ql3a, c1ql3b, ca4a, cacfd1, cad, camk1ga, camk2a, camkk1b, cavin4b, cax2, ccdc32, ccni2, ccs, cd36, cdc14b, cdc42se2, cdkn1ca, cdyl, cebp1, cebpd, cep20, cfap74, chrne, chst3a, ckmt2b, cldn7a, clul1, cmasa, cmbl, cox5aa, cox7a2a, cplane2, creg2, crfb15, crip1, crispld1a, crlf3, cspg5b, ctsbb, ctsl.1, ctu2, cubn, cuedc2, cyp1b1, cyp24a1, cyp26c1, cyp2aa11, cyp2aa12, cyp2aa3, cyp2ae1, cyp2k19, cyp2k20, cyp2k21, cyp4v2b, daam1b, dbnlb, dcun1d4, desi1a, dhdh.1, dhx32a, dipk1c, dis3, dmac2l, dpp3, dpysl4, dtx3, dusp22b, dvl2, e2f8, ebi3, eef1db, eef2kmt, ehbp1l1b, eif2b4, eif4e2, eif4ebp3l, elmod3 (PMID 25064622)
- elnb, elovl4b, eno3, epc2, epg5, ercc4, etfdh, ethe1, ets2, etv5b, exo5, ezh1, f13a1b, fabp1b.1, fabp4a, farsb, fastkd5, FAT1, fcf1, fkbp1ab, fkbp5, flcn, flot2b, flvcr2b, fntb, FOLR1, fosl2, fth1a, fxr2, g6pc3, g6pd, gadd45aa, gadd45ba, galns, gapdh, gata2a, gbp, gck, gclc, gclm, gdf11, gemin8, GFRA2, ggctb, ggps1, gins1, gja9b, glb1l, gls2a, gmds, gnat1, gpat3, gpc2, gpr107, gpr137c, gpr39, gpx1a, grb7, gsdmeb, gsr, gss, gsto1, gstp1.2, gstt1b, qtman, gtf2h3, gtpbp1, gtpbp2b, gtsf1, guca1d, h1-10, hebp2, hecw2a, hemk1, hexa, heyl, higd1a, hipk3a, hist2h2l, hivep1, hmgb1a, hmgcra, hps1, hpxa, hsd17b2, hspb3, hspb6, hspb9, htatip2, ical1, igfbp1a, igfbp1b, igfn1.3, inaa, itln3, itpk1a, itpr1a, jupb, kcnk15, kctd9a, keap1a, keap1b, kifc3, klf1, klf11a, klf9, klhl24b, klhl38b, knl1, krt17, l3mbtl3, lamtor2, ldah, ldlrap1a, lepr, lgals2b, lgals9l1, loxl1, lpar2b, lrrc30a, lrrc8db, lsp1a, lypd6, lyplal1, lztfl1, maff, mag, man2b2, maoa, mapk4, mat2b, mbpa, mbpb, mc5ra, mcl1a, mcl1b, mdp1, meox2a, mep1a.1, mep1a.2, mep1ba, slc75a1, mfsd11, mfsd12a, mfsd6b, mgaa, mhc1laa, mhc1zba, mif, mov10b.1 (PMID 25064622)
- mpz, ms4a17a.8, msh3, mt2, mtfr1, mthfs, mthfsd, mxra7, mybpc2a, mybpha, myl10, mylipb, naalad2, nampt1, napaa, nbn, ncana, ndufa7, nelfe, nes, nfe2l1a, nfil3-6, nfkbiab, nherf4a, ninj1, nme7, notum1b, npc1l1, npffr2a, nphp4, nprl3, npvf, nr1d1, nr1d2a, nr2e1, nrap, nrd1b, nsfb, ntsr1, nuak1a, nufip1, nupr1b, oat, oaz2b, odc1, oga, or64b4, osbpl7, osgn1, pabir2, pabpc1b, palld, pcgf5a, pck1, pcp4l1, pcyt1ab, pcyt1ba, pde6a, PDILT, pdk2a, pdk4, pdlim7, per1a, pex12, pfkfb3, pfkfb4b, pfkma, pfkmb, pgd, phf1, phf20a, phip, phka2, phkg1a, phkg1b, phlda2, phldb3, pi4k2b, pik3r3a, pip5k1bb, pir, zgc:112023, pld1b, plekhm1, plp1b, pnp4b, ppm1lb, ppm1na, ppp1r15b, ppp1r3db, prdx1, prelid3b, prkcsh, proser3, prps1b, prss16, prtga, ptger2a, pth1r, ptrh1, pvalb8, pyroxd2, rab30, rab31, rab43, rab4a, rad17, ralaa, ramp2, rap1gap2a, rasgef1ba, rbp2b, rbp3, rcan1a, rcor1, rdh12l, rereb, retreg1, rgs7bpb, rgs8, rhcgl1, rhno1, rho, rhobtb2b, rhol, riok3, rnaseh2a, rnf150b, rnf152, rnf183, robo4, rom1b, rrm2, rs1a, rspry1, rtca, rtcb, rtn2b, rtn4b, rtn4rl2a, rtn4rl2b, saga, sagb, saraf, scg2a, scg2b, scg5, sdad1, sdhda, selenom (PMID 25064622)
- sesn2, sfxn5b, shisa9a, sid4, six4a, slc12a3, slc13a2, slc16a6b, slc1a8b, slc1a9, slc22a2, slc22a7a, slc25a15b, slc25a38a, slc25a45, slc26a3.2, slc26a5, SLC27A3, slc2a11b, slc2a11l, slc2a15b, slc2a9l2, slc60a1b, slc6a18, slc6a19a.1, slc6a20, SLX1A, smyd2a, snapc5, snrnp25, sntg2, socs1a, socs2, soul5l, sox13, sox19b, spdl1, specc1lb, spon1a, sqstm1, srgn, ss18l2, st8sia2, stac3, stc1l, stk24a, stoml3a, sulf2a, sumf1, syk, synm, syt13, tcra-v54, tfr2, tifa, TLDC2, tlk2, tmeff1a, tmem108, tmem116, tmem231, tmem237b, tmem68, tmprss13a, tp53inp1, tpmt.2, traf5, trafd1, trib3, trim25l, trip6, trmt44, trpm4a, trpm6, trpv6, tsc22d3, tspan13b, tspan34a, tstd1, ttc23, tti1, ttl, ttll10, ttll11, tubb1, txlnbb, txna, txndc16, txnrd3, tyk2, ubc, ube2t, ucp1, ucp2, ugt2a4, ugt2b1, ugt5a1, ugt5a2, ulk2, vegfab, vgf, vipas39, vps41, wee1, wwc3, xgb, xirp2a, zbtb2a, zfand2a, zfand5a, zfand5b, znf217 (PMID 25064622)
- adsl, mbd5, shank3b, tsc1b (PMID 30180205)
- rarga (PMID 23774253)

Valproic Acid results in decreased expression of mRNA:
- acta1a, actc1b, actn3a, actn3b, adcyap1b, adh8b, adss1, agfg1a, ahr2, alas2, aldh1a2, aldh8a1, aldoab, anp32b, anxa1a, aox5, aplp1, apoba, apom, aqp1a.1, aqp3a, aqp8a.1, arpc1b, arxa, ascl1a, ascl1b, aspm, atoh8, atp1a1a.2, atp1a1a.3, atp1a1a.4, atp1a2a, atp1b1b, atp1b2a, atp2a1, atxn7l2a, b3gnt5a, bhlhe22, bhlhe40, bmp5, brd4, BTBD2, c9, ca2, cacng1a, casz1, cav3, ccn2a, ccna2, ccnb1, ccng2, cdc25b, cdh15, cdh17, cdo1, celf2, ces2a, cfd, chac1, chrna1, chrne, ciapin1, ckma, ckmb, cldn3c, cldn3d, clk4a, cmlc1, cmn, cnmd, col11a2, col1a1a, col1a1b, col1a2, col2a1a, col5a2a, COL9A1, col9a2, cp, CPLX2, cry-dash, ctdsplb, cyb5b, cygb1, cyp17a1, cyp26b1, dab2, dao.1, dbx2, dcn, dct, dcun1d2a, dennd2b, desma, dip2ca, dla, dld, dlgap5, dnaja1, dnajb1b, drl, ebf2, ect2, egfl6, egln3, ehd2b, eif4g2b, elavl3, elavl4, en1b, en2b, eomesa, epc2, f13a1b, fabp7a, fam168a, fbxo5, fgb, foxb1a, foxd3, foxg1a, gabpa, gapdh, gata1a, gch2, gfap, gja1b, gjb8, gng3, gpm6aa, grem2b, hao1, hapln1a, hbae3, hbbe1.1, hbbe2, hbbe3, hcfc1a, hcfc1b, hdac9b, hdr, her15.2, her2, hes3, her4.5, her8a, HES5, hes6, hhatlb, hmgb1a (PMID 15901671)
- hmgb3a, hmgn6, hnrnpa0b, homeza, hoxa10b, hoxb8a, hoxc13a, hoxc4a, hpca, hsd17b8, hsp70.3, hspb8, icn2, igf2bp3, igfbp1a, igfbp2a, igfbp5b, inab, inka1a, insm1b, islr2, jade3, junbb, kdrl, kera, khdrbs1b, kif5aa, klhl31, klhl41b, kmt2e, krt1-19d, lbr, ldb3a, ldb3b, lhx5, lmf2b, lrig1, lrrfip1a, lrrn1, mab21l1, mafa, mat1a, matn4, mbd3b, mcl1b, mdh1b, mef2ca, mef2d, metap2b, mibp, mier1a, mitfa, mknk2b, mpnd, mrgbp, msgn1, mtdhb, myb, mybl2b, mybpc2b, mybpc3, myh7, myhz1.1, myhz2, myl7, mylpfa, mylz3, mynn, myog, myoz1b, nck2a, ndrg4, neb, neurod1, neurod4, neurog1, nexn, nkx2.2a, nkx2.2b, nkx2-9, nme2b.2, nos1, nova2, nr2e1, nrarpb, olig2, otomp, otpb, pacsin3, pah, paics, pax7a, pbx1a, pdlim7, pgam2, phex, phf2, pim1, plagl2, plg, plk4, plp1a, pmp22a, postnb, pou3f1, pou3f2b, pou3f3a, pou3f3b, ppl, prox1a, prpf38b, prpf8, prrx1a, ptbp2b, ptprna, pvalb1, pvalb2, pvalb3, pvalb4, pvalb8, pygmb, rad23aa, rbfox1, rbfox1l, rbp4, rcc1, rundc3ab, s1pr1, sardh, scn8aa, sdr16c5b, selenow2b, sema4e, shha, skib, slc1a2b, slc25a4, slc2a11b, slc43a1a, slc4a1a, SLC6A11, smo, snap25a, sncb, sncgb, sox19a, sox1a, sox21a, sox21b, spon1b (PMID 15901671)
- sptb, stmn2a, strn3, sult1st1, sv2bb, svila, syt4, tbr1b, thoc2, tia1, tie1, tlk2, tmem38a, tmsb, tncb, tnfsf10l, tnn, tnnc2.2, tnni2a.2, tnni2a.4, tnni2b.1, tnnt1, tnnt3a, tnnt3b, top2a, tpm1, tpma, tpm3, trim55a, ttn.1, ttn.2, tuba2, ubtf, ubtfl, uck2b, unc45b, vim, vsx2, vtnb, ywhae1, ywhag2, zeb2a, zic6 (PMID 15901671)
- ache, and1, and2, angptl4, atp2a1l, cavin4a, cdnf, cryba2a, cryba4, crybb1, crybb1l1, crybb1l2, crygmx, epd, epyc, eya2, he1.3, igfn1.1, lim2.3, lim2.4, lin7b, mipb, msrb3, mylpfb, npsn, otpa, pfkma, ryr3, tmem229b, uqcrc1, xdh (PMID 23774253)
- ackr3b, axin2, bmp1a, cyp26a1, cyp26c1, dusp6, fgf8a, fgfr4, foxd5, foxi1, fzd4, hapln1b, hnf1ba, hoxb5b, klf2b, lpar6a, meis1b, meis2a, myo1cb, nr2f1a, pax8, ptgs2a, slmapa, sox17, sp7, ttc8 (PMID 37207909)
- adsl, shank3a (PMID 38888055)
- cpt1b, lhx8a (PMID 32553615)
- isl1a, nkx2-5 (PMID 40504024)
- mbpb, syn2a (PMID 38191030)
- pklr, tcap (PMID 25064622)
- ryr2a, tnnc1a (PMID 36805134)
- adh8a (PMID 32979392)

Valproic Acid results in increased expression of mRNA:
- aaas, aco1, ada2a, adam17a, ak2, ak3, ak4, akt1s1, aldh16a1, aldh2.2, ankfy1, anxa5b, ap3m2, arl2bp, arl3b, arl6ip5b, asl, asmtl, atf7ip, atp1b3a, atp6v1c1b, atp6v1g1, b2m, badb, bbc3, bbip1, bida, bloc1s4, bzw2, ca10a, ca8, calm1a, calm1b, calm2b, caprin2, carm1l, cbr1l, ccdc106b, cd74b, cdc123, cdipt, cdx4, celsr1a, chchd3a, chek2, chid1, chka, churc1, ckbb, clybl, cndp2, cnpy3, coro1b, coro2aa, cpa2, cpeb4a, cpn1, cptp, crtac1a, cryl1, cst3, ctsc, cxcl12a, cyp11a1.1, dclre1c, dhcr7, dhrs7b, DKK3, dnajb6a, dnajc12, dram2b, dynlt5, echs1, eci1, eef1da, eif3hb, ephx1, ephx5, fabp1b.1, fbp1b, fbxo44.1, fibpa, flad1, fn1a, fntb, foxi1, fscn1a, fsta, GABARAP, galcb, galnt11, gapdhs, gclc, gcshb, gins2, glo1, glod4, gnai2b, gpia, gpr137, gpx1b, gstp1.2, gstt1a, h1-10, h2ax, hacd2, hacd3, hdac8, higd1a, htatip2, id2b, ifi30a, ift122, ift57, il10ra, inaa, ing5b, irf7, itm2cb, ivd, junba, klf10, klhl12, kyat1, kyat3.2, l2hgdh, lamb1a, lcmt1, lgals2b, lgi1a, lgmn, lman2la, lmbrd2b, mak, maoa, mboat7, mdh1aa, mfn1b, mif, mmaa, mmp14a, mmp2, mpv17, mt2, mtmr8, mvp, nae1, napepld, ndfip1, nfe2l2a (PMID 15901671)
- nid2a, nipsnap1, nme3, noto, npl, nrp2b, nt5c2a, nudt9, oaz2b, odc1, opn1sw2, pabpc1b, pcbd1, pcgf6, pcid2, pcmtl, pcp4l1, pdcd6, pex19, pfkfb1, pfkfb4b, pgam1a, pgam1b, pgap2, pgm1, pgrmc1, phlda3, piwil1, plcg2, pmaip1, podxl2, poglut2, ppdpfa, ppp1r14aa, ppt1, prdx6, prkar1aa, ptgdsb.1, ptgr1.1, ptpmt1, ptpro, pyya, rab28, rab36, rab3c, rab5b, rabac1, rbp2a, rbp4l, rcbtb1, rdh10b, rdh12l, reep3b, rtn4ip1, s100a1, scarb1, scpep1, scyl3, selenom, selenot2, selenow1, septin9a, serpine2, sesn3, setd6, setd7, sgsm3, sh3gl2a, SHISA2, siae, sigmar1, slc16a9b, slc25a27, slc25a32a, slc26a11, slc31a1, slc39a3, slc9a7, slmapb, smad1, smap1, spcs3, sptlc2a, sqstm1, st3gal5, stard3nl, stimate, stk38l, stom, strada, stxbp2, sub1b, sypb, TAPBP, tbc1d17, tbxas1, tgfbi, tmem192, tmem237b, tmem50a, tmem59l, tmub1, tollip, tp53inp1, tpi1a, trmt5, tusc3, uba5, ubl7b, uchl1, ucp1, ved, vox, vps8, vrk2, wdr41, ywhaqa, zdhhc2, zp2.3, zp3.1 (PMID 15901671)
- adarb1a, atp1b1a, atp6v0d1, bmi1a, col1a2, cpt1aa, fmnl3, ift172, inpp5ka, josd2, mpped2, myt1a, npr2, npr3, psmd7, ripply3, tph1b (PMID 37207909)
- aclya, aldh1a2, celf3a, dhfr, pex11a, sardh, tyms (PMID 32979392)
- cyp26a1, hmgcra, hoxb1a, igfbp1b, loxl3b, rela, tbxta (PMID 32553615)
- kcnab1a, kcnh4a, kcnj6, kctd12b, kctd13, ryr1a, scn4bb (PMID 36805134)
- aifm4, cyp19a1b, impdh1b, sqor (PMID 25064622)
- baxa, bcl2a, casp3a, tp53 (PMID 38191030)
- hsp70.3, hsp70l, slc16a9a (PMID 17961207)
- efemp2a, fgf17 (PMID 23774253)
- eif4bb (PMID 38888055)
- mmp13a.1 (PMID 22982570)

Valproic Acid results in decreased activity of protein:
- ache (PMID 22898132)
- cat (PMID 38888055)

Valproic Acid affects the expression of protein:
- aldh1a2, cyp26a1 (PMID 25111975)

Valproic Acid results in decreased methylation of promoter:
- cyp19a1b, vtg1 (PMID 26712470)

Valproic Acid results in increased methylation of promoter:
- ddx4 (PMID 26712470)

Interactions in context:
- Valproic Acid inhibits the reaction [Pentylenetetrazole results in decreased activity of ACHE protein] (PMID 35866229)
- Benzoic Acid inhibits the reaction [Valproic Acid results in decreased expression of ADSL mRNA] (PMID 38888055)
- [retinol palmitate results in increased abundance of Vitamin A] inhibits the reaction [Valproic Acid results in increased expression of BAXA mRNA] (PMID 38191030)
- [retinol palmitate results in increased abundance of Vitamin A] inhibits the reaction [Valproic Acid results in increased expression of BCL2A mRNA] (PMID 38191030)
- Valproic Acid promotes the reaction [Pentylenetetrazole results in increased expression of BDNF mRNA] (PMID 35866229)
- [Teratogens results in increased abundance of Valproic Acid] which results in increased expression of CASP3 protein (PMID 37531284)
- [retinol palmitate results in increased abundance of Vitamin A] inhibits the reaction [Valproic Acid results in increased expression of CASP3A mRNA] (PMID 38191030)
- Benzoic Acid inhibits the reaction [Valproic Acid results in decreased activity of CAT protein] (PMID 38888055)
- [Valproic Acid co-treated with Pentylenetetrazole] results in decreased activity of CAT protein (PMID 35866229)
- Benzoic Acid inhibits the reaction [Valproic Acid results in increased expression of EIF4BB mRNA] (PMID 38888055)
- [retinol palmitate results in increased abundance of Vitamin A] inhibits the reaction [Valproic Acid results in decreased expression of ELAVL3 mRNA] (PMID 38191030)
- Valproic Acid inhibits the reaction [Pentylenetetrazole results in increased expression of FOS mRNA] (PMID 35866229)
- Valproic Acid inhibits the reaction [Pentylenetetrazole results in increased expression of FOSAB mRNA] (PMID 35604417)
- [retinol palmitate results in increased abundance of Vitamin A] inhibits the reaction [Valproic Acid results in decreased expression of GFAP mRNA] (PMID 38191030)
- Valproic Acid inhibits the reaction [Pentylenetetrazole results in increased expression of GLULA mRNA] (PMID 35604417)
- Valproic Acid inhibits the reaction [Pentylenetetrazole results in increased expression of HSP70.3 mRNA] (PMID 20599908)
- Valproic Acid inhibits the reaction [Pentylenetetrazole results in increased expression of IL1B mRNA] (PMID 35604417)
- Valproic Acid inhibits the reaction [Pentylenetetrazole results in increased expression of IL6 mRNA] (PMID 35604417)
- [retinol palmitate results in increased abundance of Vitamin A] inhibits the reaction [Valproic Acid results in decreased expression of MBPB mRNA] (PMID 38191030)
- [retinol palmitate results in increased abundance of Vitamin A] inhibits the reaction [Valproic Acid results in decreased expression of NEUROG1 mRNA] (PMID 38191030)
- Valproic Acid inhibits the reaction [Pentylenetetrazole results in increased expression of NPAS4A mRNA] (PMID 35604417)
- Valproic Acid promotes the reaction [Pentylenetetrazole results in decreased expression of OPRD1B mRNA] (PMID 35866229)
- Valproic Acid inhibits the reaction [Pentylenetetrazole results in decreased expression of OPRM1 mRNA] (PMID 35866229)
- Benzoic Acid inhibits the reaction [Valproic Acid results in decreased expression of SHANK3A mRNA] (PMID 38888055)
- [retinol palmitate results in increased abundance of Vitamin A] inhibits the reaction [Valproic Acid results in decreased expression of SYN2A mRNA] (PMID 38191030)
- [retinol palmitate results in increased abundance of Vitamin A] inhibits the reaction [Valproic Acid results in increased expression of TP53 mRNA] (PMID 38191030)

Effects on cell and tissue processes:
- Benzoic Acid inhibits the reaction [Valproic Acid results in decreased acetylcholinesterase activity], in Embryo, Nonmammalian (PMID 38888055)
- Valproic Acid results in decreased acetylcholinesterase activity, in Embryo, Nonmammalian (PMID 38888055)
- Valproic Acid affects anatomical structure development, in Embryo, Nonmammalian, Tail (PMID 32979392)
- [retinol palmitate results in increased abundance of Vitamin A] inhibits the reaction [Valproic Acid results in increased apoptotic process] (PMID 38191030)
- Valproic Acid results in increased apoptotic process, in Eye (PMID 25111975)
- Valproic Acid results in increased apoptotic process (PMID 38191030)
- Valproic Acid results in decreased cardiac chamber development, in Embryo, Nonmammalian, Heart (PMID 40504024)
- Valproic Acid affects cartilage development, in Face, Cartilage (PMID 33581288)
- Benzoic Acid inhibits the reaction [[Valproic Acid results in decreased catalase activity] which results in decreased activity of CAT protein], in Embryo, Nonmammalian (PMID 38888055)
- Valproic Acid results in decreased catalase activity, in Embryo, Nonmammalian (PMID 38888055)
- [Valproic Acid results in decreased catalase activity] which results in decreased activity of CAT protein, in Embryo, Nonmammalian (PMID 38888055)
- [Teratogens results in increased abundance of Valproic Acid] which results in decreased cell population proliferation, in Embryo, Nonmammalian, Neural Crest (PMID 37531284)
- Valproic Acid results in increased chemosensory behavior (PMID 29499247)
- Valproic Acid affects cranial skeletal system development, in Face, Cartilage (PMID 33581288)
- Benzoic Acid inhibits the reaction [[Valproic Acid results in increased detection of oxidative stress] which results in increased abundance of Malondialdehyde], in Embryo, Nonmammalian (PMID 38888055)
- Benzoic Acid inhibits the reaction [[Valproic Acid results in increased detection of oxidative stress] which results in increased abundance of Nitric Oxide], in Embryo, Nonmammalian (PMID 38888055)
- [retinol palmitate results in increased abundance of Vitamin A] inhibits the reaction [Valproic Acid results in increased detection of oxidative stress] (PMID 38191030)
- [retinol palmitate results in increased abundance of Vitamin A] inhibits the reaction [[Valproic Acid results in increased detection of oxidative stress] which results in decreased superoxide dismutase activity] (PMID 38191030)
- [retinol palmitate results in increased abundance of Vitamin A] inhibits the reaction [[Valproic Acid results in increased detection of oxidative stress] which results in increased abundance of Hydrogen Peroxide] (PMID 38191030)
- [retinol palmitate results in increased abundance of Vitamin A] inhibits the reaction [[Valproic Acid results in increased detection of oxidative stress] which results in increased abundance of Reactive Oxygen Species] (PMID 38191030)
- Valproic Acid inhibits the reaction [[Pentylenetetrazole results in increased detection of oxidative stress] which results in increased abundance of Malondialdehyde], in Embryo, Nonmammalian (PMID 35866229)
- Valproic Acid results in increased detection of oxidative stress (PMID 38191030)
- Valproic Acid results in increased detection of oxidative stress, in Embryo, Nonmammalian (PMID 38888055)
- [Valproic Acid results in increased detection of oxidative stress] which results in decreased superoxide dismutase activity (PMID 38191030)
- [Valproic Acid results in increased detection of oxidative stress] which results in increased abundance of Hydrogen Peroxide (PMID 38191030)
- [Valproic Acid results in increased detection of oxidative stress] which results in increased abundance of Malondialdehyde, in Embryo, Nonmammalian (PMID 38888055)
- [Valproic Acid results in increased detection of oxidative stress] which results in increased abundance of Nitric Oxide, in Embryo, Nonmammalian (PMID 38888055)
- [Valproic Acid results in increased detection of oxidative stress] which results in increased abundance of Reactive Oxygen Species (PMID 38191030)
- Valproic Acid affects embryo development, in Embryo, Nonmammalian (PMID 32979392, 38888055)
- Valproic Acid results in decreased embryonic heart tube development, in Embryo, Nonmammalian, Heart (PMID 40504024)
- Benzoic Acid inhibits the reaction [Valproic Acid results in increased glutathione transferase activity], in Embryo, Nonmammalian (PMID 38888055)
- [Valproic Acid co-treated with Pentylenetetrazole] results in increased glutathione transferase activity, in Embryo, Nonmammalian (PMID 35866229)
- Valproic Acid results in increased glutathione transferase activity, in Embryo, Nonmammalian (PMID 38888055)
- Benzoic Acid promotes the reaction [Valproic Acid affects hatching], in Embryo, Nonmammalian (PMID 38888055)
- Valproic Acid affects hatching, in Embryo, Nonmammalian (PMID 38888055)
- Valproic Acid results in decreased hatching (PMID 25111975)
- Valproic Acid results in decreased hatching, in Embryo, Nonmammalian (PMID 30180205)
- Valproic Acid affects head development, in Embryo, Nonmammalian, Head (PMID 32979392, 36805134)
- Valproic Acid affects heart development, in Embryo, Nonmammalian, Heart (PMID 38888055)
- Valproic Acid results in decreased heart looping, in Embryo, Nonmammalian, Heart (PMID 40504024)
- [retinol palmitate results in increased abundance of Vitamin A] inhibits the reaction [[Valproic Acid affects larval development] which affects swimming behavior] (PMID 38191030)
- [retinol palmitate results in increased abundance of Vitamin A] inhibits the reaction [[Valproic Acid affects larval development] which results in decreased locomotory behavior] (PMID 38191030)
- Valproic Acid affects larval development (PMID 38191030)
- [Valproic Acid affects larval development] which affects regulation of heart rate, in Cardiovascular System (PMID 38191030)
- [Valproic Acid affects larval development] which affects swimming behavior (PMID 38191030)
- [Valproic Acid affects larval development] which results in decreased locomotory behavior (PMID 38191030)
- [Valproic Acid affects larval development] which results in decreased social behavior (PMID 38191030)
- Valproic Acid results in decreased larval locomotory behavior, in Embryo, Nonmammalian (PMID 30180205)
- Benzoic Acid inhibits the reaction [[Valproic Acid results in increased lipid oxidation] which results in increased abundance of Malondialdehyde], in Embryo, Nonmammalian (PMID 38888055)
- Valproic Acid results in increased lipid oxidation, in Embryo, Nonmammalian (PMID 38888055)
- [Valproic Acid results in increased lipid oxidation] which results in increased abundance of Malondialdehyde, in Embryo, Nonmammalian (PMID 38888055)
- Valproic Acid inhibits the reaction [Pentylenetetrazole affects locomotion involved in locomotory behavior], in Embryo, Nonmammalian (PMID 35866229)
- Valproic Acid inhibits the reaction [[Pentylenetetrazole results in increased locomotion involved in locomotory behavior] which results in increased swimming behavior] (PMID 35604417)
- Valproic Acid results in decreased locomotion involved in locomotory behavior, in Embryo, Nonmammalian (PMID 38888055)
- Benzoic Acid inhibits the reaction [[Valproic Acid affects N-acetylneuraminate metabolic process] which results in increased abundance of N-Acetylneuraminic Acid], in Embryo, Nonmammalian (PMID 38888055)
- Valproic Acid affects N-acetylneuraminate metabolic process, in Embryo, Nonmammalian (PMID 38888055)
- [Valproic Acid affects N-acetylneuraminate metabolic process] which results in increased abundance of N-Acetylneuraminic Acid, in Embryo, Nonmammalian (PMID 38888055)
- Valproic Acid inhibits the reaction [[Pentylenetetrazole affects N-acetylneuraminate metabolic process] which results in increased abundance of N-Acetylneuraminic Acid], in Embryo, Nonmammalian (PMID 35866229)
- [Teratogens results in increased abundance of Valproic Acid] which results in decreased neural crest cell migration, in Embryo, Nonmammalian, Neural Crest (PMID 37531284)
- Valproic Acid results in increased neurogenesis, in Embryo, Nonmammalian, Neurons (PMID 36805134)
- Valproic Acid results in increased neurogenesis, in Embryo, Nonmammalian, Neural Stem Cells (PMID 36805134)
- Valproic Acid results in decreased neuron development, in Brain (PMID 38191030)
- Benzoic Acid inhibits the reaction [[Valproic Acid results in increased nitric oxide metabolic process] which results in increased abundance of Nitric Oxide], in Embryo, Nonmammalian (PMID 38888055)
- Valproic Acid results in increased nitric oxide metabolic process, in Embryo, Nonmammalian (PMID 38888055)
- [Valproic Acid results in increased nitric oxide metabolic process] which results in increased abundance of Nitric Oxide, in Embryo, Nonmammalian (PMID 38888055)
- Valproic Acid affects otolith development, in Embryo, Nonmammalian, Ear (PMID 32979392)
- Valproic Acid affects otolith morphogenesis, in Embryo, Nonmammalian, Ear (PMID 38129683)
- Valproic Acid affects pericardium development, in Embryo, Nonmammalian, Pericardium (PMID 32979392)
- Valproic Acid affects pigmentation, in Embryo, Nonmammalian (PMID 38129683)
- Valproic Acid results in increased positive regulation of locomotion involved in locomotory behavior (PMID 29499247)
- Benzoic Acid inhibits the reaction [Valproic Acid results in decreased superoxide dismutase activity], in Embryo, Nonmammalian (PMID 38888055)
- Valproic Acid inhibits the reaction [Pentylenetetrazole results in decreased superoxide dismutase activity], in Embryo, Nonmammalian (PMID 35866229)
- Valproic Acid results in decreased superoxide dismutase activity, in Embryo, Nonmammalian (PMID 38888055)
- Valproic Acid affects swim bladder morphogenesis, in Embryo, Nonmammalian (PMID 38129683)
- Valproic Acid affects swimming behavior, in Embryo, Nonmammalian (PMID 36805134)
- Valproic Acid inhibits the reaction [Pentylenetetrazole affects swimming behavior], in Embryo, Nonmammalian (PMID 35866229)
- Valproic Acid affects vitellogenesis, in Embryo, Nonmammalian (PMID 32979392)
